A KEGG ortholog group

## Functional classification
  KEGG Orthology (KO) > Not Included in Pathway or Brite > Unclassified: metabolism > Enzymes with EC numbers

This ortholog is putative NAD(P)H nitroreductase.
KEGG ortholog K15976
EC: 1.-.-.-

## Genes in model organisms
  Bacillus subtilis subsp. subtilis 168: ydfN

## Cross-references
  COG: COG0778

## References
  Towe S et al. The MarR-type repressor MhqR (YkvE) regulates multiple dioxygenases/glyoxalases and an azoreductase which confer resistance to 2-methylhydroquinone and catechol in Bacillus subtilis. Mol Microbiol 66:40-54 (2007) doi:10.1111/j.1365-2958.2007.05891.x
  Nguyen VD et al. Transcriptome and proteome analyses in response to 2-methylhydroquinone and 6-brom-2-vinyl-chroman-4-on reveal different degradation systems involved in the catabolism of aromatic compounds in Bacillus subtilis. Proteomics 7:1391-408 (2007) doi:10.1002/pmic.200700008
